MFS transporter, ACS family, D-galactonate transporter
KEGG ortholog K08194
Symbol: dgoT

Functional classification
  KEGG Orthology (KO) > Brite Hierarchies > Protein families: signaling and cellular processes > Transporters
  Transporters > Major facilitator superfamily (MFS) > Organic acid transporters > Anion:cation symporter (ACS) family

Genes in model organisms
  Escherichia coli K-12 MG1655: dgoT
  Pseudomonas aeruginosa PAO1: PA2210

Cross-references
  COG: COG2271
  TC: 2.A.1.14.7

References
  Leano JB et al. Structures suggest a mechanism for energy coupling by a family of organic anion transporters. PLoS Biol 17:e3000260 (2019) PMID:31083648
